Candidate Homo sapiens genes, from OCR of the figure and alias matching: CCND1, CDK6, CDK4, CDK2, CCNA2, CDK1, CDC6, ORC1

Caption: The role of cyclin D-CDK4/6-INK4-Rb pathway in breast cancer. CDK4 and CDK6 play a very important role in cell cycle entry, including cross talk with other oncogenic signal pathways. When the cell prepares to initiate DNA synthesis, upstream mitogenic pathways increase cyclin D1 levels, which may activate CDK4/6. Active complex of CDK4/6 and cyclin D1 phosphorylates and inactivates RB protein, which is then phosphorylated by other complexes such as cyclin E-CDK2 in the late G1 phase. Phosphorylated RB releases transcription factor E2F, permitting the up-regulation of E2F activation and transcription of client genes required for cell cycle G1/S transition. Cyclin A2-CDK2 complex increases and phosphorylates proteins involved in DNA synthesis, thereby driving S phase progression. The kinase activity of CDK4/6 is tightly suppressed by endogenous inhibitors, such as Cip/Kip family members (p21Cip1, nonphosphorylated p27Kip1 and p57Kip2) and INK4 family proteins (p16INK4a, p15INK4b, p18INK4c and p19INK4d), and pharmacologic CDK4/6 inhibitors. And nonphosphorylated p27 suppress the CDK2 and has an oncogenic function to maintain cyclin D-CDK4 activity.
Paper: Cyclin-Dependent Kinases 4/6 Inhibitors in Breast Cancer: Current Status, Resistance, and Combination Strategies. Ying Niu, et al. J Cancer. 2019;10(22):5504-5517. PMC6775706, Figure 1
Pathway figure: Cyclin D-CDK4/6-INK4-Rb pathway in breast cancer
